taurine(out) + chloride(out) + 2 Na(+)(out) = taurine(in) + chloride(in) + 2 Na(+)(in)
Rhea reaction RHEA:71223

Left side:
- taurine [taurine zwitterion] (outside): CHEBI:507393; formula C2H7NO3S, charge 0; SMILES [NH3+]CCS(=O)(=O)[O-]
- chloride (outside): CHEBI:17996; formula Cl, charge -1; SMILES [Cl-]
- 2 x Na(+) [sodium(1+)] (outside): CHEBI:29101; formula Na, charge 1; SMILES [Na+]
Right side:
- taurine [taurine zwitterion] (inside): CHEBI:507393; formula C2H7NO3S, charge 0; SMILES [NH3+]CCS(=O)(=O)[O-]
- chloride (inside): CHEBI:17996; formula Cl, charge -1; SMILES [Cl-]
- 2 x Na(+) [sodium(1+)] (inside): CHEBI:29101; formula Na, charge 1; SMILES [Na+]
Reaction SMILES (left to right): [NH3+]CCS(=O)(=O)[O-].[Cl-].[Na+].[Na+]>>[NH3+]CCS(=O)(=O)[O-].[Cl-].[Na+].[Na+]
Status: approved, transport across a membrane, chemically balanced.

Enzymes curated in Swiss-Prot (13 proteins, 6 organisms):
- Bos taurus (Bovine): SLC6A13, Sodium- and chloride-dependent GABA transporter 2 (A5PJX7; physiological direction left-to-right; by similarity); SLC6A6, Sodium- and chloride-dependent taurine transporter (Q9MZ34; experimental; PMID:11118543)
- Canis lupus familiaris (Dog) (Canis familiaris): SLC6A6, Sodium- and chloride-dependent taurine transporter (Q00589; experimental; PMID:10477138, PMID:1518851)
- Homo sapiens (Human): SLC6A6, Sodium- and chloride-dependent taurine transporter (P31641; experimental; PMID:31345061, PMID:31903486, PMID:39837997, PMID:40108165, PMID:40108449, PMID:40615403, PMID:40789850, PMID:41269860, PMID:8010975, PMID:8382624, PMID:8654117); SLC6A11, Sodium- and chloride-dependent GABA transporter 3 (P48066; physiological direction left-to-right; by similarity); SLC6A13, Sodium- and chloride-dependent GABA transporter 2 (Q9NSD5; physiological direction left-to-right; by similarity)
- Mus musculus (Mouse): Slc6a6, Sodium- and chloride-dependent taurine transporter (O35316; experimental; PMID:1465453, PMID:30270321, PMID:40601627, PMID:9375654); Slc6a13, Sodium- and chloride-dependent GABA transporter 2 (P31649; physiological direction left-to-right; experimental; PMID:22896705, PMID:30270321, PMID:8420981); Slc6a11, Sodium- and chloride-dependent GABA transporter 3 (P31650; physiological direction left-to-right; experimental; PMID:8420981)
- Rattus norvegicus (Rat): Slc6a6, Sodium- and chloride-dependent taurine transporter (P31643; experimental; PMID:1435737, PMID:18501699, PMID:22896705); Slc6a13, Sodium- and chloride-dependent GABA transporter 2 (P31646; physiological direction left-to-right; experimental; PMID:22896705); Slc6a11, Sodium- and chloride-dependent GABA transporter 3 (P31647; physiological direction left-to-right; by similarity)
- Macaca fascicularis (Crab-eating macaque) (Cynomolgus monkey): SLC6A13, Sodium- and chloride-dependent GABA transporter 2 (Q2PG55; physiological direction left-to-right; by similarity)

Literature: PMID:19074966, PMID:9375654, PMID:8010975
